RHEA:50916: a carboxylate + NADPH + ATP + H(+) = an aldehyde + AMP + diphosphate + NADP(+)

Participants:
- a carboxylate [carboxylic acid anion]: CHEBI:29067; formula CO2R, charge -1; SMILES [1*]C(=O)[O-]
- NADPH [NADPH(4−)]: CHEBI:57783; formula C21H26N7O17P3, charge -4; SMILES NC(=O)C1=CN([C@@H]2O[C@H](COP(=O)([O-])OP(=O)([O-])OC[C@H]3O[C@@H](n4cnc5c(N)ncnc54)[C@H](OP(=O)([O-])[O-])[C@@H]3O)[C@@H](O)[C@H]2O)C=CC1
- ATP [ATP(4−)]: CHEBI:30616; formula C10H12N5O13P3, charge -4; SMILES Nc1ncnc2c1ncn2[C@@H]1O[C@H](COP(=O)([O-])OP(=O)([O-])OP(=O)([O-])[O-])[C@@H](O)[C@H]1O
- H(+) [hydron]: CHEBI:15378; formula H, charge 1; SMILES [H+]
- an aldehyde [aldehyde]: CHEBI:17478; formula CHOR, charge 0; SMILES *C=O
- AMP [adenosine 5'-monophosphate(2−)]: CHEBI:456215; formula C10H12N5O7P, charge -2; SMILES Nc1ncnc2c1ncn2[C@@H]1O[C@H](COP(=O)([O-])[O-])[C@@H](O)[C@H]1O
- diphosphate [diphosphate(3−)]: CHEBI:33019; formula HO7P2, charge -3; SMILES O=P([O-])([O-])OP(=O)([O-])O
- NADP(+) [NADP(3−)]: CHEBI:58349; formula C21H25N7O17P3, charge -3; SMILES NC(=O)c1ccc[n+]([C@@H]2O[C@H](COP(=O)([O-])OP(=O)([O-])OC[C@H]3O[C@@H](n4cnc5c(N)ncnc54)[C@H](OP(=O)([O-])[O-])[C@@H]3O)[C@@H](O)[C@H]2O)c1
Reaction SMILES (left to right): [1*]C(=O)[O-].NC1=NC=NC2=C1N=CN2[C@@H]1O[C@H](COP(=O)([O-])OP(=O)([O-])OP(=O)([O-])[O-])[C@@H](O)[C@H]1O.NC(=O)C1=CN([C@@H]2O[C@H](COP(=O)([O-])OP(=O)([O-])OC[C@H]3O[C@@H](N4C=NC5=C4N=CN=C5N)[C@H](OP(=O)([O-])[O-])[C@@H]3O)[C@@H](O)[C@H]2O)C=CC1.[H+]>>*C([H])=O.NC1=NC=NC2=C1N=CN2[C@@H]1O[C@H](COP(=O)([O-])[O-])[C@@H](O)[C@H]1O.O=P([O-])([O-])OP(=O)([O-])O.NC(=O)C1=CC=C[N+]([C@@H]2O[C@H](COP(=O)([O-])OP(=O)([O-])OC[C@H]3O[C@@H](N4C=NC5=C4N=CN=C5N)[C@H](OP(=O)([O-])[O-])[C@@H]3O)[C@@H](O)[C@H]2O)=C1
Status: approved, chemically balanced.
Comment: Cited in "Biocatalytic reduction of carboxylic acids." Venkitasubramanian P., Daniels L., Rosazza J.P. (In) Patel R. (eds.); Biocatalysis in Pharmaceutical and Biotechnology Industries, pp.425-440, CRC Press LLC, Boca Raton (2006)
General form of 12 reaction(s):
- an aromatic aldehyde + AMP + diphosphate + NADP(+) = an aromatic carboxylate + NADPH + ATP + H(+) (RHEA:19229)
- (S)-2-amino-6-oxohexanoate + AMP + diphosphate + NADP(+) = L-2-aminoadipate + NADPH + ATP + H(+) (RHEA:46936)
- L-tyrosinal + AMP + diphosphate + NADP(+) = L-tyrosine + NADPH + ATP + H(+) (RHEA:57412)
- propanoate + NADPH + ATP + H(+) = propanal + AMP + diphosphate + NADP(+) (RHEA:68912)
- butanoate + NADPH + ATP + H(+) = butanal + AMP + diphosphate + NADP(+) (RHEA:68916)
- pentanoate + NADPH + ATP + H(+) = pentanal + AMP + diphosphate + NADP(+) (RHEA:68920)
- hexanoate + NADPH + ATP + H(+) = hexanal + AMP + diphosphate + NADP(+) (RHEA:68924)
- heptanoate + NADPH + ATP + H(+) = heptanal + AMP + diphosphate + NADP(+) (RHEA:68928)
- octanoate + NADPH + ATP + H(+) = octanal + AMP + diphosphate + NADP(+) (RHEA:68932)
- nonanoate + NADPH + ATP + H(+) = nonanal + AMP + diphosphate + NADP(+) (RHEA:68936)
- L-valine + NADPH + ATP + H(+) = L-valinal + AMP + diphosphate + NADP(+) (RHEA:83455)
- L-tryptophan + NADPH + ATP + H(+) = L-tryptophanal + AMP + diphosphate + NADP(+) (RHEA:83479)

Enzymes curated in Swiss-Prot (5 proteins, 5 organisms):
- Mycobacterium marinum (strain ATCC BAA-535 / M): car, Carboxylic acid reductase (B2HN69; experimental; PMID:23248280)
- Neurospora crassa (strain ATCC 24698 / 74-OR23-1A / CBS 708.71 / DSM 1257 / FGSC 987): NCU05000, Carboxylic acid reductase (Q7RW48; physiological direction left-to-right; experimental; PMID:29515539)
- Nocardia iowensis: car, Carboxylic acid reductase (Q6RKB1; experimental; PMID:15006821, PMID:17102130, PMID:9171390)
- Segniliparus rugosus (strain ATCC BAA-974 / DSM 45345 / CCUG 50838 / CIP 108380 / JCM 13579 / CDC 945): car, Carboxylic acid reductase (E5XP76; experimental; PMID:28719588)
- Mycobacterium tuberculosis (strain ATCC 25618 / H37Rv): car, Carboxylic acid reductase (Q50631; by similarity)

Literature: PMID:23248280, PMID:9171390, PMID:17102130, PMID:15006821
